Equation: a ribonucleoside 5'-triphosphate + H2O = a ribonucleoside 5'-diphosphate + phosphate + H(+)
Left side:
- a ribonucleoside 5'-triphosphate [nucleoside 5'-triphoshate(4−)]: CHEBI:61557; formula C5H8O13P3R, charge -4; SMILES *[C@@H]1O[C@H](COP(=O)([O-])OP(=O)([O-])OP(=O)([O-])[O-])[C@@H](O)[C@H]1O
- H2O [water]: CHEBI:15377; formula H2O, charge 0; SMILES O
Right side:
- a ribonucleoside 5'-diphosphate [nucleoside 5'-diphosphate(3−)]: CHEBI:57930; formula C5H8O10P2R, charge -3; SMILES *[C@@H]1O[C@H](COP(=O)([O-])OP(=O)([O-])[O-])[C@@H](O)[C@H]1O
- phosphate [hydrogenphosphate]: CHEBI:43474; formula HO4P, charge -2; SMILES O=P([O-])([O-])O
- H(+) [hydron]: CHEBI:15378; formula H, charge 1; SMILES [H+]
Reaction SMILES (left to right): *[C@@H]1O[C@H](COP(=O)([O-])OP(=O)([O-])OP(=O)([O-])[O-])[C@@H](O)[C@H]1O.[H]O[H]>>*[C@@H]1O[C@H](COP(=O)([O-])OP(=O)([O-])[O-])[C@@H](O)[C@H]1O.O=P([O-])([O-])O.[H+]
Status: approved, chemically balanced.
General form of 6 reaction(s):
- ATP + H2O = ADP + phosphate + H(+) (RHEA:13065)
- GTP + H2O = GDP + phosphate + H(+) (RHEA:19669)
- ITP + H2O = IDP + phosphate + H(+) (RHEA:28330)
- CTP + H2O = CDP + phosphate + H(+) (RHEA:29387)
- UTP + H2O = UDP + phosphate + H(+) (RHEA:64900)
- 5-methyl-UTP + H2O = 5-methyl-UDP + phosphate + H(+) (RHEA:65580)

Enzymes curated in Swiss-Prot (434 proteins, 409 organisms):
- Aquifex aeolicus (strain VF5): aq_1292 (O67322; experimental; PMID:14503925)
- Caenorhabditis elegans: ntp-1 (Q18411; experimental; PMID:15102851)
- Chikungunya virus (strain S27-African prototype) (CHIKV): (Q8JUX6; experimental; PMID:21811589, PMID:24407286)
- Dengue virus type 2 (strain Thailand/NGS-C/1944) (DENV-2): (P14340; experimental; PMID:15917225)
- Foot-and-mouth disease virus serotype O (FMDV): (P03305; experimental; PMID:20507978)
- Foot-and-mouth disease virus serotype SAT-2 (FMDV): (Q9Q2N9; experimental; PMID:35793627)
- Gallus gallus (Chicken): ENTPD8 (O93295; physiological direction left-to-right; experimental; PMID:11985621, PMID:16101300); ENTPD2 (P79784; physiological direction left-to-right; by similarity)
- Hepatitis C virus genotype 1a (isolate H77) (HCV): (P27958; experimental; PMID:15269774, PMID:16397502, PMID:25551442)
- Hepatitis C virus genotype 1b (isolate Con1) (HCV): (Q9WMX2; experimental; PMID:27226535)
- Hepatitis C virus genotype 1b (isolate Japanese) (HCV): (P26662; experimental; PMID:20398661)
- Hepatitis C virus genotype 2a (isolate JFH-1) (HCV): (Q99IB8; experimental; PMID:29070684, PMID:30281972)
- Hepatitis GB virus B (GBV-B) (GB virus B): (Q69422; experimental; PMID:10497107)
- Homo sapiens (Human): ENTPD3 (O75355; physiological direction left-to-right; experimental; PMID:10231536, PMID:11300774, PMID:15966724, PMID:9675246); ENTPD1 (P49961; physiological direction left-to-right; experimental; PMID:8529670, PMID:8626624, PMID:8955160, PMID:8996251, PMID:10636909); ENTPD8 (Q5MY95; physiological direction left-to-right; experimental; PMID:16752921, PMID:17095758, PMID:17603550); SMPDL3A (Q92484; physiological direction left-to-right; experimental; PMID:25288789, PMID:26783088, PMID:28104755); NTPCR (Q9BSD7; physiological direction left-to-right; experimental; PMID:17291528); ENTPD7 (Q9NQZ7; experimental; PMID:11278936); DDX20 (Q9UHI6; physiological direction left-to-right; experimental; PMID:10383418, PMID:20510246); ENTPD4 (Q9Y227; physiological direction left-to-right; experimental; PMID:10858452, PMID:9556635); ENTPD2 (Q9Y5L3; physiological direction left-to-right; experimental; PMID:10510450, PMID:12888562, PMID:16101300, PMID:18404504)
- Japanese encephalitis virus (strain SA-14) (JEV): (P27395; experimental; PMID:18201743)
- Mus musculus (Mouse): Entpd2 (O55026; physiological direction left-to-right; experimental; PMID:18404504, PMID:9624117); Entpd1 (P55772; physiological direction left-to-right; by similarity); Smpdl3a (P70158; physiological direction left-to-right; experimental; PMID:26792860); Entpd7 (Q3TCT4; experimental; PMID:23241884); Entpd3 (Q8BFW6; physiological direction left-to-right; experimental; PMID:15130768); Entpd8 (Q8K0L2; physiological direction left-to-right; experimental; PMID:15122917); Ntpcr (Q9CQA9; physiological direction left-to-right; by similarity); Entpd4 (Q9DBT4; physiological direction left-to-right; by similarity); Ddx20 (Q9JJY4; physiological direction left-to-right; by similarity)
- Norovirus (isolate Mouse/NoV/United States/MNV1/2002/GV) (MNV-1) (Murine Norovirus 1): ORF1 (Q80J95; experimental; PMID:30265237)
- Norovirus (strain Human/NoV/United States/Norwalk/1968/GI) (Hu/NV/NV/1968/US): ORF1 (Q83883; experimental; PMID:29237842)
- Poliovirus type 1 (strain Mahoney): (P03300; experimental; PMID:19520852, PMID:30231078, PMID:7730315, PMID:8385138)
- Rattus norvegicus (Rat): Entpd2 (O35795; physiological direction left-to-right; experimental; PMID:10231370, PMID:11229804, PMID:15362980, PMID:23830739, PMID:9364474); Entpd1 (P97687; physiological direction left-to-right; experimental; PMID:22100451, PMID:9221928, PMID:9364474); Entpd8 (Q5DRK1; physiological direction left-to-right; experimental; PMID:17095758); Smpdl3a (Q641Z7; physiological direction left-to-right; by similarity)
- Rubella virus (strain M33) (RUBV): (Q86500; experimental; PMID:8599224)
- Semliki forest virus (SFV): (P08411; experimental; PMID:8057461)
- Southampton virus (strain GI/Human/United Kingdom/Southampton/1991) (SHV) (Hu/NV/SHV/1991/UK): ORF1 (Q04544; experimental; PMID:11160659)
- Staphylococcus aureus (strain N315): SA1684 (Q7A4T2; experimental; PMID:33955674)
- Sus scrofa (Pig): ENTPD1 (Q9MYU4; physiological direction left-to-right; experimental; PMID:10866813)
- Tick-borne encephalitis virus European subtype (strain Neudoerfl) (NEUV) (Neudoerfl virus): (P14336; experimental; PMID:35987382)
- Vaccinia virus (strain Western Reserve) (VACV) (Vaccinia virus (strain WR)): OPG123 (P05807; experimental; PMID:22069335)
- Yellow fever virus (strain 17D vaccine) (YFV): (P03314; experimental; PMID:16051820)
- Aeropyrum pernix (strain ATCC 700893 / DSM 11879 / JCM 9820 / NBRC 100138 / K1): APE_0781.1 (Q9YDY8; by sequence model)
- Alkhumra hemorrhagic fever virus (ALKV) (Alkhurma hemorrhagic fever virus): (Q91B85; by similarity)
- Alphavirus salmon subtype 1 (SAV1) (Salmon pancreas disease virus subtype 1): (Q8JJX1; by similarity)
- Alphavirus salmon subtype 2 (SAV2) (Sleeping disease virus): (Q8QL53; by similarity)
- Amsacta moorei entomopoxvirus (AmEPV): NPH1 (P29814)
- Archaeoglobus fulgidus (strain ATCC 49558 / DSM 4304 / JCM 9628 / NBRC 100126 / VC-16): AF_0814 (O29444; by sequence model)
- Aura virus (AURAV): (Q86924; by similarity)
- Avian encephalomyelitis virus (strain Calnek vaccine) (AEV): (Q9YLS4)
- Avian encephalomyelitis virus (strain L2Z) (AEV): (Q6WQ42)
- Avian encephalomyelitis virus (strain Van Reokel) (AEV): (Q6R325)
- Bacillus anthracis: BA_0527 (Q81YV4; by sequence model)
- Bacillus anthracis (strain A0248): BAA_0589 (C3PCY9; by sequence model)
- Bacillus anthracis (strain CDC 684 / NRRL 3495): BAMEG_4078 (C3LHA4; by sequence model)
- Bacillus cereus (strain 03BB102): BCA_0546 (C1EWG2; by sequence model)
- Bacillus cereus (strain AH187): BCAH187_A0583 (B7HU62; by sequence model)
- Bacillus cereus (strain AH820): BCAH820_0510 (B7JNG2; by sequence model)
- Bacillus cereus (strain ATCC 10987 / NRS 248): BCE_0582 (Q73DX8; by sequence model)
- Bacillus cereus (strain ATCC 14579 / DSM 31 / CCUG 7414 / JCM 2152 / NBRC 15305 / NCIMB 9373 / NCTC 2599 / NRRL B-3711): BC_0508 (Q81I89; by sequence model)
- Bacillus cereus (strain B4264): BCB4264_A0531 (B7H9S1; by sequence model)
- Bacillus cereus (strain G9842): BCG9842_B4794 (B7IW18; by sequence model)
- Bacillus cereus (strain Q1): BCQ_0555 (B9J2V8; by sequence model)
- Bacillus cereus (strain ZK / E33L): BCE33L0434 (Q63GB8; by sequence model)
- Bacillus cytotoxicus (strain DSM 22905 / CIP 110041 / 391-98 / NVH 391-98): Bcer98_0449 (A7GKZ6; by sequence model)
- Bacillus licheniformis (strain ATCC 14580 / DSM 13 / JCM 2505 / CCUG 7422 / NBRC 12200 / NCIMB 9375 / NCTC 10341 / NRRL NRS-1264 / Gibson 46): BLi00890 (Q65M90; by sequence model)
- Bacillus mycoides (strain KBAB4) (Bacillus weihenstephanensis): BcerKBAB4_0443 (A9VSS3; by sequence model)
- Bacillus pumilus (strain SAFR-032): BPUM_0817 (A8FB84; by sequence model)
- Bacillus subtilis (strain 168): ygaC (Q796Z1; by sequence model)
- Bacillus thuringiensis (strain Al Hakam): BALH_0460 (A0R9G2; by sequence model)
- Bacillus thuringiensis subsp. konkukian (strain 97-27): BT9727_0438 (Q6HNT2; by sequence model)
- Bacillus velezensis (strain DSM 23117 / BGSC 10A6 / LMG 26770 / FZB42) (Bacillus amyloliquefaciens subsp. plantarum): RBAM_008770 (A7Z2N5; by sequence model)
- Banzi virus (BANV): (C8XPA8)
- Barmah forest virus (BFV): (P87515; by similarity)
- Bebaru virus (BEBV): (H6STZ4; by similarity)
- Bos taurus (Bovine): ENTPD8 (A0JND9; physiological direction left-to-right; by similarity); ENTPD1 (O18956; physiological direction left-to-right; by similarity); NTPCR (Q1LZ78; physiological direction left-to-right; by similarity); SMPDL3A (Q3ZC91; physiological direction left-to-right; by similarity)
- Bovine enteric calicivirus NB (isolate Bovine/United States/N ebraska/1980) (BEC-NB): ORF1 (Q8JN60; by similarity)
- Bovine enteric calicivirus Newbury agent-1 (isolate Bovine/UK/Newbury1/1976) (BEC): ORF1 (Q288N7; by similarity)
- Bovine enterovirus (strain VG-5-27) (BEV): (P12915; by similarity)
- Bovine viral diarrhea virus (isolate NADL) (BVDV) (Mucosal disease virus): (P19711)
- Bovine viral diarrhea virus (strain CP7) (BVDV) (Mucosal disease virus): (Q96662)
- Bovine viral diarrhea virus (strain SD-1) (BVDV) (Mucosal disease virus): (Q01499)
- Buggy Creek virus (BUGCV): (H6STZ6; by similarity)
- Bussuquara virus (BUSV): (Q32ZE0)
- Caldivirga maquilingensis (strain ATCC 700844 / DSM 13496 / JCM 10307 / IC-167): Cmaq_0312 (A8MB70; by sequence model)
- Canine calicivirus (strain 48) (CaCV): ORF1 (Q8V736; by similarity)
- Chikungunya virus (strain 37997) (CHIKV): (Q5XXP4; by similarity)
- Choristoneura biennis entomopoxvirus (CbEPV): NPH1 (P24486)
- Choristoneura fumiferana entomopoxvirus (CfEPV): NPH1 (O91729)
- Classical swine fever virus (strain Alfort/Tuebingen) (CSFV) (Hog cholera virus): (P19712)
- Classical swine fever virus (strain Brescia) (CSFV) (Hog cholera virus): (P21530)
- Coxsackievirus A16 (strain G-10): (Q65900; by similarity)
- Coxsackievirus A16 (strain Tainan/5079/98): (Q9QF31; by similarity)
- Coxsackievirus A21 (strain Coe): (P22055; by similarity)
- Coxsackievirus A24 (strain EH24/70): (P36290; by similarity)
- Coxsackievirus A9 (strain Griggs): (P21404; by similarity)
- Coxsackievirus B1 (strain Japan): (P08291; by similarity)
- Coxsackievirus B2 (strain Ohio-1): (Q9YLG5; by similarity)
- Coxsackievirus B3 (strain Nancy): (P03313; by similarity)
- Coxsackievirus B3 (strain Woodruff): (Q66282; by similarity)
- Coxsackievirus B4 (strain E2) (CVB4): (Q86887; by similarity)
- Coxsackievirus B4 (strain JVB / Benschoten / New York/51): (P08292; by similarity)
- Coxsackievirus B5 (strain Peterborough / 1954/UK/85): (Q03053; by similarity)
- Coxsackievirus B6 (strain Schmitt): (Q9QL88; by similarity)
- Danio rerio (Zebrafish) (Brachydanio rerio): ddx20 (P0C218; physiological direction left-to-right; by similarity)
- Dengue virus type 1 (strain Brazil/97-11/1997) (DENV-1): (P27909)
- Dengue virus type 1 (strain Nauru/West Pac/1974) (DENV-1): (P17763)
- Dengue virus type 1 (strain Singapore/S275/1990) (DENV-1): (P33478)
- Dengue virus type 2 (isolate Thailand/0168/1979) (DENV-2): (P14337)
- Dengue virus type 2 (strain 16681-PDK53) (DENV-2): (P29991)
- Dengue virus type 2 (strain Jamaica/1409/1983) (DENV-2): (P07564)
- Dengue virus type 2 (strain Peru/IQT2913/1996) (DENV-2): (Q9WDA6)
- Dengue virus type 2 (strain Puerto Rico/PR159-S1/1969) (DENV-2): (P12823)
- Dengue virus type 2 (strain Thailand/16681/1984) (DENV-2): (P29990)
- Dengue virus type 2 (strain Tonga/EKB194/1974) (DENV-2): (P27914)
- Dengue virus type 3 (strain China/80-2/1980) (DENV-3): (Q99D35)
- Dengue virus type 3 (strain Martinique/1243/1999) (DENV-3): pol (Q6YMS3)
- Dengue virus type 3 (strain Philippines/H87/1956) (DENV-3): (P27915)
- Dengue virus type 3 (strain Singapore/8120/1995) (DENV-3): (Q5UB51)
- Dengue virus type 3 (strain Sri Lanka/1266/2000) (DENV-3): pol (Q6YMS4)
- Dengue virus type 4 (strain Dominica/814669/1981) (DENV-4): (P09866)
- Dengue virus type 4 (strain Philippines/H241/1956) (DENV-4): (Q58HT7)
- Dengue virus type 4 (strain Singapore/8976/1995) (DENV-4): (Q5UCB8)
- Dengue virus type 4 (strain Thailand/0348/1991) (DENV-4): (Q2YHF0)
- Dengue virus type 4 (strain Thailand/0476/1997) (DENV-4): (Q2YHF2)
- Drosophila melanogaster (Fruit fly): Gem3 (Q9V3C4; physiological direction left-to-right; by similarity)
- Eastern equine encephalitis virus (EEEV) (Eastern equine encephalomyelitis virus): (Q66580; by similarity)
- Eastern equine encephalitis virus (strain Florida 91-469) (EEEV) (Eastern equine encephalomyelitis virus): (Q4QXJ8; by similarity)
- Eastern equine encephalitis virus (strain PE-0.0155) (EEEV) (Eastern equine encephalomyelitis virus): (Q306W6; by similarity)
- Eastern equine encephalitis virus (strain PE-3.0815) (EEEV) (Eastern equine encephalomyelitis virus): (Q306W8; by similarity)
- Echovirus 1 (strain Human/Egypt/Farouk/1951) (E-1): (O91734; by similarity)
- Echovirus 11 (strain Gregory): (P29813; by similarity)
- Echovirus 12 (strain Travis): (Q66575; by similarity)
- Echovirus 30 (strain Bastianni): (Q9WN78; by similarity)
- Echovirus 5 (strain Noyce): (Q9YLJ1; by similarity)
- Echovirus 6 (strain Charles): (Q66474; by similarity)
- Echovirus 9 (strain Barty): (Q66577; by similarity)
- Echovirus 9 (strain Hill): (Q66849; by similarity)
- Edge Hill virus (EHV): (C8XPB2)
- Eilat virus (EILV): (J9U6E6; by similarity)
- Enterococcus faecalis (strain ATCC 700802 / V583): EF_0697 (Q837X8; by sequence model)
- European brown hare syndrome virus (strain GD) (Ha/LV/EBHSV/GD/1989/FR) (EBHSV-GD): ORF1 (Q96725; by similarity)
- Feline calicivirus (FCV): (N0A3C0)
- Feline calicivirus (strain CFI/68 FIV) (FCV): ORF1 (P27407; by similarity)
- Feline calicivirus (strain Cat/United States/Urbana/1960) (FCV): ORF1 (Q66914; by similarity)
- Feline calicivirus (strain F9) (FCV): ORF1 (P27409; by similarity)
- Feline calicivirus (strain Japanese F4) (FCV): ORF1 (P27408; by similarity)
- Foot-and-mouth disease virus (isolate -/Azerbaijan/A22-550/1965 serotype A) (FMDV): (P49303; by similarity)
- Foot-and-mouth disease virus (isolate -/Brazil/C3Indaial/1971 serotype C) (FMDV): (P03310; by similarity)
- Foot-and-mouth disease virus (isolate -/Germany/A5Westerwald/1951 serotype A) (FMDV): (P03307; by similarity)
- Foot-and-mouth disease virus (isolate -/Germany/C1Oberbayen/1960 serotype C) (FMDV): (P15072; by similarity)
- Foot-and-mouth disease virus (isolate -/Spain/S8c1SantaPau/1970 serotype C) (FMDV): (P03311; by similarity)
- Foot-and-mouth disease virus (isolate Bovine/Brazil/A24Cruzeiro/1955 serotype A) (FMDV): (P03309; by similarity)
- Foot-and-mouth disease virus (isolate Bovine/United Kingdom/A12Valle119/1932 serotype A) (FMDV): (P03308; by similarity)
- Foot-and-mouth disease virus (isolate Swine/Taiwan/OTai/1997 serotype O) (FMDV): (Q6PMV1; by similarity)
- Foot-and-mouth disease virus (strain A10/Holland/1961 serotype A) (FMDV): (P03306; by similarity)
- Foot-and-mouth disease virus serotype Asia-1 (FMDV): (A2I7M2; by similarity)
- Fowlpox virus (strain NVSL) (FPV): NPH1 (O72907)
- Geobacillus kaustophilus (strain HTA426): GK0468 (Q5L2S7; by sequence model)
- Geobacillus sp. (strain WCH70): GWCH70_0474 (C5D5T7; by sequence model)
- Geobacillus thermodenitrificans (strain NG80-2): GTNG_0473 (A4IKK1; by sequence model)
- Getah virus (GETV): (Q5Y389; by similarity)
- Halalkalibacterium halodurans (strain ATCC BAA-125 / DSM 18197 / FERM 7344 / JCM 9153 / C-125) (Bacillus halodurans): BH0940 (Q9KEB3; by sequence model)
- Heliothis armigera entomopoxvirus (HaEPV): NPH1 (O37319)
- Hepatitis C virus genotype 1a (isolate 1) (HCV): (P26664; by similarity)
- Hepatitis C virus genotype 1b (isolate BK) (HCV): (P26663; by similarity)
- Hepatitis C virus genotype 1b (isolate HC-J1) (HCV): (Q03463; by similarity)
- Hepatitis C virus genotype 1b (isolate HC-JT) (HCV): (Q00269; by similarity)
- Hepatitis C virus genotype 1b (isolate HCR6) (HCV): (Q913V3; by similarity)
- Hepatitis C virus genotype 1b (isolate Taiwan) (HCV): (P29846; by similarity)
- Hepatitis C virus genotype 1b (strain HC-J4) (HCV): (O92972; by similarity)
- Hepatitis C virus genotype 1c (isolate HC-G9) (HCV): (Q81754; by similarity)
- Hepatitis C virus genotype 1c (isolate India) (HCV): (Q913D4; by similarity)
- Hepatitis C virus genotype 2a (isolate HC-J6) (HCV): (P26660; by similarity)
- Hepatitis C virus genotype 2b (isolate HC-J8) (HCV): (P26661; by similarity)
- Hepatitis C virus genotype 2b (isolate JPUT971017) (HCV): (Q9DHD6; by similarity)
- Hepatitis C virus genotype 2c (isolate BEBE1) (HCV): (Q68749; by similarity)
- Hepatitis C virus genotype 2k (isolate VAT96) (HCV): (Q9QAX1; by similarity)
- Hepatitis C virus genotype 3a (isolate NZL1) (HCV): (Q81258; by similarity)
- Hepatitis C virus genotype 3a (isolate k3a) (HCV): (Q81495; by similarity)
- Hepatitis C virus genotype 3b (isolate Tr-Kj) (HCV): (Q81487; by similarity)
- Hepatitis C virus genotype 3k (isolate JK049) (HCV): (Q68801; by similarity)
- Hepatitis C virus genotype 4a (isolate ED43) (HCV): (O39929; by similarity)
- Hepatitis C virus genotype 5a (isolate EUH1480) (HCV): (O39928; by similarity)
- Hepatitis C virus genotype 5a (isolate SA13) (HCV): (O91936; by similarity)
- Hepatitis C virus genotype 6a (isolate 6a33) (HCV): (Q5I2N3; by similarity)
- Hepatitis C virus genotype 6a (isolate EUHK2) (HCV): (O39927; by similarity)
- Hepatitis C virus genotype 6b (isolate Th580) (HCV): (O92529; by similarity)
- Hepatitis C virus genotype 6d (isolate VN235) (HCV): (O92530; by similarity)
- Hepatitis C virus genotype 6g (isolate JK046) (HCV): (Q68798; by similarity)
- Hepatitis C virus genotype 6h (isolate VN004) (HCV): (O92532; by similarity)
- Hepatitis C virus genotype 6k (isolate VN405) (HCV): (O92531; by similarity)
- Hepatitis C virus genotype 7a (isolate QC69) (HCV): (A8QPD9; by similarity)
- Human enterovirus 70 (strain J670/71) (EV70) (EV-70): (P32537; by similarity)
- Human enterovirus 71 (EV71) (EV-71): (B9VUU3; by similarity)
- Human enterovirus 71 (strain 7423/MS/87) (EV71) (EV-71): (Q66479; by similarity)
- Human enterovirus 71 (strain USA/BrCr/1970) (EV71) (EV-71): (Q66478; by similarity)
- Human enterovirus D68 (EV68) (EV-68): (Q68T42; by similarity)
- Human hepatitis A virus genotype IA (isolate GBM) (HHAV) (Human hepatitis A virus (isolate Human/Germany/GBM/1976)): (Q67825; by similarity)
- Human hepatitis A virus genotype IA (isolate H2) (HHAV) (Human hepatitis A virus (isolate Human/China/H2/1982)): (A3FMB2; by similarity)
- Human hepatitis A virus genotype IA (isolate HAS-15) (HHAV) (Human hepatitis A virus (isolate Human/Arizona/HAS-15/1979)): (Q05794; by similarity)
- Human hepatitis A virus genotype IA (isolate LA) (HHAV) (Human hepatitis A virus (isolate Human/Northern California/LA/1974)): (P06441; by similarity)
- Human hepatitis A virus genotype IB (isolate HM175) (HHAV) (Human hepatitis A virus (isolate Human/Australia/HM175/1976)): (P08617)
- Human hepatitis A virus genotype IB (isolate MBB) (HHAV) (Human hepatitis A virus (isolate Human/Northern Africa/MBB/1978)): (P13901; by similarity)
- Human hepatitis A virus genotype IIA (isolate CF-53) (HHAV) (Human hepatitis A virus (isolate Human/France/CF-53/1979)): (Q5Y944; by similarity)
- Human hepatitis A virus genotype IIB (isolate SLF88) (HHAV) (Human hepatitis A virus (isolate Human/Sierra Leone/SLF88/1988)): (Q8V0N6; by similarity)
- Human hepatitis A virus genotype IIIA (isolate NOR-21) (HHAV) (Human hepatitis A virus (isolate Human/Norway/NOR-21/1998)): (Q9DWR1; by similarity)
- Human hepatitis A virus genotype IIIB (isolate HAJ85-1) (HHAV) (Human hepatitis A virus (isolate Human/Japan/HAJ85-1/1985)): (A5LGW7; by similarity)
- Human hepegivirus 1 (HHPgV-1) (Human pegivirus 2): (A0A0M4NCP8; by similarity)
- Human parechovirus 1 (strain Harris) (HPeV-1) (Echovirus 22): (Q66578; by similarity)
- Human parechovirus 2 (strain Williamson) (HPeV-2) (Echovirus 23): (O73556; by similarity)
- Human parechovirus 5 (strain CT86-6760) (HPeV-5) (Echovirus 23): (Q9YID8; by similarity)
- Human pegivirus 1 (HPgV-1) (Hepatitis GB virus C): (Q69431; by similarity)
- Human rhinovirus 14 (HRV-14): (P03303; by similarity)
- Human rhinovirus 16 (HRV-16): (Q82122; by similarity)
- Human rhinovirus 1A (HRV-1A): (P23008; by similarity)
- Human rhinovirus 1B (HRV-1B): (P12916; by similarity)
- Human rhinovirus 2 (HRV-2): (P04936; by similarity)
- Human rhinovirus 3 (HRV-3): (Q82081; by similarity)
- Human rhinovirus A serotype 89 (strain 41467-Gallo) (HRV-89): (P07210; by similarity)
- Human rhinovirus C (strain C15) (HRV-C15): (E5D8F2; by similarity)
- Hyperthermus butylicus (strain DSM 5456 / JCM 9403 / PLM1-5): Hbut_0898 (A2BL86; by sequence model)
- Ignicoccus hospitalis (strain KIN4/I / DSM 18386 / JCM 14125): Igni_1066 (A8ABE2; by sequence model)
- Ilheus virus (ILHV): (Q32ZD7)
- Japanese encephalitis virus (strain Jaoars982) (JEV): (P32886; by similarity)
- Japanese encephalitis virus (strain M28) (JEV): (G3FEX6; by similarity)
- Japanese encephalitis virus (strain Nakayama) (JEV): (P14403)
- Japanese encephalitis virus (strain SA(v)) (JEV): (P19110)
- Kokobera virus (KOKV): (Q32ZD5)
- Korarchaeum cryptofilum (strain OPF8): Kcr_1509 (B1L726; by sequence model)
- Kunjin virus (strain MRM61C): (P14335)
- Kyasanur forest disease virus (KFDV): (D7RF80; by similarity)
- Lactiplantibacillus plantarum (strain ATCC BAA-793 / NCIMB 8826 / WCFS1) (Lactobacillus plantarum): lp_1241 (Q88XG4; by sequence model)
- Lactobacillus johnsonii (strain CNCM I-12250 / La1 / NCC 533): LJ_1604 (Q74IG4; by sequence model)
- Lactococcus lactis subsp. cremoris (strain MG1363): llmg_1550 (A2RLF8; by sequence model)
- Lactococcus lactis subsp. cremoris (strain SK11): LACR_1055 (Q02ZN0; by sequence model)
- Lactococcus lactis subsp. lactis (strain IL1403) (Streptococcus lactis): yjjG (Q9CGX3; by sequence model)
- Langat virus (strain TP21): (P29837; by similarity)
- Latilactobacillus sakei subsp. sakei (strain 23K) (Lactobacillus sakei subsp. sakei): LCA_1475 (Q38VK6; by sequence model)
- Ligilactobacillus salivarius (strain UCC118) (Lactobacillus salivarius): LSL_0370 (Q1WV02; by sequence model)
- Listeria innocua serovar 6a (strain ATCC BAA-680 / CLIP 11262): lin1795 (Q92AX3; by sequence model)
- Listeria monocytogenes serotype 4a (strain HCC23): LMHCC_0877 (B8DFN5; by sequence model)
- Listeria monocytogenes serotype 4b (strain CLIP80459): Lm4b_01701 (C1KVY6; by sequence model)
- Listeria monocytogenes serotype 4b (strain F2365): LMOf2365_1711 (Q71YY0; by sequence model)
- Listeria monocytogenes serovar 1/2a (strain ATCC BAA-679 / EGD-e): lmo1687 (Q8Y6J7; by sequence model)
- Listeria welshimeri serovar 6b (strain ATCC 35897 / DSM 20650 / CCUG 15529 / CIP 8149 / NCTC 11857 / SLCC 5334 / V8): lwe1705 (A0AJE1; by sequence model)
- Ljunganvirus 1 (LV) (Ljungan virus 1): (Q8JV21; by similarity)
- Lordsdale virus (strain GII/Human/United Kingdom/Lordsdale/1993) (Human enteric calicivirus) (Hu/NV/LD/1993/UK): ORF1 (P54634; by similarity)
- Louping ill virus (LIV): (P22338; by similarity)
- Louping ill virus (isolate Grouses/Scotland/K/1980) (LIV): (P35765; by similarity)
- Mayaro virus (strain Brazil) (MAYV): (Q8QZ73; by similarity)
- Melanoplus sanguinipes entomopoxvirus (MsEPV): NPH1 (Q9YW39)
- Metallosphaera sedula (strain ATCC 51363 / DSM 5348 / JCM 9185 / NBRC 15509 / TH2): Msed_0721 (A4YEP4; by sequence model)
- Methanocaldococcus jannaschii (strain ATCC 43067 / DSM 2661 / JAL-1 / JCM 10045 / NBRC 100440) (Methanococcus jannaschii): MJ1559 (Q58954)
- Methanopyrus kandleri (strain AV19 / DSM 6324 / JCM 9639 / NBRC 100938): MK0827 (Q8TX49; by sequence model)
- Methanosarcina acetivorans (strain ATCC 35395 / DSM 2834 / JCM 12185 / C2A): MA_3402 (Q8TKK3; by sequence model)
- Methanosarcina barkeri (strain Fusaro / DSM 804): Mbar_A3054 (Q467J7; by sequence model)
- Methanothermobacter thermautotrophicus (strain ATCC 29096 / DSM 1053 / JCM 10044 / NBRC 100330 / Delta H) (Methanobacterium thermoautotrophicum): MTH_1068 (O27140; by sequence model)
- Molluscum contagiosum virus subtype 1 (MOCV) (MCVI): NPH1 (Q98267)
- Monkeypox virus (MPXV): OPG123 (A0A7H0DN95; by similarity)
- Mosquito cell fusing agent (CFA flavivirus): (P33515)
- Murray valley encephalitis virus (strain MVE-1-51) (MVEV): (P05769)
- Myxoma virus (strain Lausanne) (MYXV): NPH1 (Q9Q8L4)
- Natranaerobius thermophilus (strain ATCC BAA-1301 / DSM 18059 / JW/NM-WN-LF): Nther_0640 (B2A6V4; by sequence model)
- Ndumu virus (NDUV): (H6SU00; by similarity)
- O'nyong-nyong virus (strain Gulu) (ONNV): (P13886; by similarity)
- O'nyong-nyong virus (strain Igbo Ora) (ONNV) (Igbo Ora virus): (O90370; by similarity)
- O'nyong-nyong virus (strain SG650) (ONNV): (O90368; by similarity)
- Oceanobacillus iheyensis (strain DSM 14371 / CIP 107618 / JCM 11309 / KCTC 3954 / HTE831): OB0899 (Q8CV58; by sequence model)
- Omsk hemorrhagic fever virus (OHFV): (Q7T6D2; by similarity)
- Picrophilus torridus (strain ATCC 700027 / DSM 9790 / JCM 10055 / NBRC 100828 / KAW 2/3): PTO0219 (Q6L2J8; by sequence model)
- Pisum sativum (Garden pea) (Lathyrus oleraceus): (P52914)
- Poliovirus type 1 (strain Sabin): (P03301; by similarity)
- Poliovirus type 2 (strain Lansing): (P06210; by similarity)
- Poliovirus type 2 (strain W-2): (P23069; by similarity)
- Poliovirus type 3 (strain 23127): (P06209; by similarity)
- Poliovirus type 3 (strains P3/Leon/37 and P3/Leon 12A[1]B): (P03302; by similarity)
- Pongo abelii (Sumatran orangutan) (Pongo pygmaeus abelii): ENTPD7 (Q5REF6; by similarity)
- Porcine enteric sapovirus (isolate Swine/United States/Cowden/1980) (Sw/SV/Cowden/1980/US): ORF1 (Q9QEJ5; by similarity)
- Porcine enterovirus 9 (strain UKG/410/73): (O41174; by similarity)
- Porcine sapelovirus (strain V13) (PSV) (Porcine enterovirus 8): (Q8JJT0; by similarity)
- Pseudomonas phage phi6 (Bacteriophage phi-6): P4 (P11125)
- Pyrobaculum aerophilum (strain ATCC 51768 / DSM 7523 / JCM 9630 / CIP 104966 / NBRC 100827 / IM2): PAE3292 (Q8ZTE6; by sequence model)
- Pyrobaculum arsenaticum (strain DSM 13514 / JCM 11321 / PZ6): Pars_1717 (A4WLK1; by sequence model)
- Pyrobaculum calidifontis (strain DSM 21063 / JCM 11548 / VA1): Pcal_1760 (A3MX10; by sequence model)
- Pyrobaculum islandicum (strain DSM 4184 / JCM 9189 / GEO3): Pisl_0548 (A1RRZ4; by sequence model)
- Pyrobaculum neutrophilum (strain DSM 2338 / JCM 9278 / NBRC 100436 / V24Sta) (Thermoproteus neutrophilus): Tneu_1537 (B1Y9N2; by sequence model)
- Pyrococcus abyssi (strain GE5 / Orsay): PYRAB12730 (Q9UZ81; by sequence model)
- Pyrococcus furiosus (strain ATCC 43587 / DSM 3638 / JCM 8422 / Vc1): PF0501 (Q8TH18; by sequence model)
- Pyrococcus horikoshii (strain ATCC 700860 / DSM 12428 / JCM 9974 / NBRC 100139 / OT-3): PH0792 (O58522; by sequence model)
- Rabbit fibroma virus (strain Kasza) (RFV) (Shope fibroma virus (strain Kasza)): NPH1 (Q9Q8Z2)
- Rabbit hemorrhagic disease virus (strain AST89) (Ra/LV/RHDV/AST89/1989/SP) (RHDV-AST89): ORF1 (Q86119; by similarity)
- Rabbit hemorrhagic disease virus (strain BS89) (Ra/LV/RHDV/BS89/1989/IT) (RHDV-BS89): ORF1 (Q89273; by similarity)
- Rabbit hemorrhagic disease virus (strain Rabbit/Germany/FRG/1989) (Ra/LV/RHDV/GH/1989/GE) (RHDV-FRG): ORF1 (P27410; by similarity)
- Rabbit hemorrhagic disease virus (strain SD) (Ra/LV/RHDV/SD/1989/FR) (RHDV-SD): ORF1 (Q86117; by similarity)
- Rabbit hemorrhagic disease virus (strain V-351) (Ra/LV/RHDV/V351/1991/CK) (RHDV-V351): ORF1 (P27411; by similarity)
- Rocio virus (ROCV): (Q32ZD4)
- Ross river virus (strain NB5092) (RRV): (P13887; by similarity)
- Ross river virus (strain T48) (RRV): (P13888; by similarity)
- Rubella virus (RUBV): NSP (G3M8F4; by similarity)
- Rubella virus (strain BRD1) (RUBV): (Q6X2U4; by similarity)
- Rubella virus (strain BRDII) (RUBV): (Q6X2U2; by similarity)
- Rubella virus (strain Cendehill) (RUBV): (Q9J6K9; by similarity)
- Rubella virus (strain RA27/3 vaccine) (RUBV): (O40955; by similarity)
- Rubella virus (strain RN-UK86) (RUBV): (Q8BCR0; by similarity)
- Rubella virus (strain TO-336 vaccine) (RUBV): (Q99IE7; by similarity)
- Rubella virus (strain TO-336) (RUBV): (Q99IE5; by similarity)
- Rubella virus (strain Therien) (RUBV): (P13889; by similarity)
- Saccharolobus solfataricus (strain ATCC 35092 / DSM 1617 / JCM 11322 / P2) (Sulfolobus solfataricus): SSO2171 (Q97WP0; by sequence model)
- Sagiyama virus (SAGV): (Q9JGL0; by similarity)
- San Miguel sea lion virus serotype 1 (SMSV-1) (SMSV serotype 1): ORF1 (P36286; by similarity)
- San Miguel sea lion virus serotype 4 (SMSV-4) (SMSV serotype 4): ORF1 (P36287)
- Sapporo virus (isolate GI/Human/Germany/pJG-Sap01) (Hu/Dresden/pJG-Sap01/DE): (Q672I1; by similarity)
- Sapporo virus (isolate GII/Human/Thailand/Mc10/2000) (Hu/SaV/Mc10/2000/Thailand): ORF1 (Q6XDK8; by similarity)
- Sapporo virus (strain Human/United Kingdom/Manchester/1993) (Hu/SV/Man/1993/UK): ORF1 (Q69014; by similarity)
- Shouchella clausii (strain KSM-K16) (Alkalihalobacillus clausii): ABC1315 (Q5WIF2; by sequence model)
- Simian hepatitis A virus genotype V (isolate AGM-27) (SHAV) (Simian hepatitis A virus (isolate Cercopithecus/Kenya/AGM-27/1985)): (P14553; by similarity)
- Sindbis virus (SINV): (P03317; by similarity)
- Sindbis virus subtype Ockelbo (strain Edsbyn 82-5) (OCKV) (Ockelbo virus): (P27283; by similarity)
- Southern elephant seal virus (SESV): (H6SU02; by similarity)
- St. louis encephalitis virus (strain MS1-7): (P09732)
- Staphylococcus aureus (strain COL): SACOL1925 (Q5HEQ7; by sequence model)
- Staphylococcus aureus (strain JH1): SaurJH1_1955 (A6U2X1; by sequence model)
- Staphylococcus aureus (strain JH9): SaurJH9_1921 (A5IU33; by sequence model)
- Staphylococcus aureus (strain MRSA252): SAR1957 (Q6GFJ0; by sequence model)
- Staphylococcus aureus (strain MSSA476): SAS1789 (Q6G867; by sequence model)
- Staphylococcus aureus (strain MW2): MW1807 (Q7A0J0; by sequence model)
- Staphylococcus aureus (strain Mu3 / ATCC 700698): SAHV_1852 (A7X3Y3; by sequence model)
- Staphylococcus aureus (strain Mu50 / ATCC 700699): SAV1867 (Q99T12; by sequence model)
- Staphylococcus aureus (strain NCTC 8325 / PS 47): SAOUHSC_02004 (Q2G2M8; by similarity)
- Staphylococcus aureus (strain Newman): NWMN_1759 (A6QI49; by sequence model)
- Staphylococcus aureus (strain USA300 / TCH1516): USA300HOU_1862 (A8YY39; by sequence model)
- Staphylococcus aureus (strain USA300): SAUSA300_1848 (Q2FFM8; by sequence model)
- Staphylococcus aureus (strain bovine RF122 / ET3-1): SAB1800c (Q2YU19; by sequence model)
- Staphylococcus carnosus (strain TM300): Sca_1440 (B9DMW9; by sequence model)
- Staphylococcus epidermidis (strain ATCC 12228 / FDA PCI 1200): SE_1551 (Q8CRW4; by sequence model)
- Staphylococcus epidermidis (strain ATCC 35984 / DSM 28319 / BCRC 17069 / CCUG 31568 / BM 3577 / RP62A): SERP1405 (Q5HN67; by sequence model)
- Staphylococcus haemolyticus (strain JCSC1435): SH1094 (Q4L7H2; by sequence model)
- Staphylococcus saprophyticus subsp. saprophyticus (strain ATCC 15305 / DSM 20229 / NCIMB 8711 / NCTC 7292 / S-41): SSP0926 (Q49YR2; by sequence model)
- Staphylothermus marinus (strain ATCC 43588 / DSM 3639 / JCM 9404 / F1): Smar_1253 (A3DNY5; by sequence model)
- Streptococcus agalactiae serotype III (strain NEM316): gbs0446 (Q8E6W2; by sequence model)
- Streptococcus agalactiae serotype Ia (strain ATCC 27591 / A909 / CDC SS700): SAK_0492 (Q3K2X3; by sequence model)
- Streptococcus agalactiae serotype V (strain ATCC BAA-611 / 2603 V/R): SAG0411 (Q8E1E5; by sequence model)
- Streptococcus equi subsp. equi (strain 4047): SEQ_1718 (C0M6F4; by sequence model)
- Streptococcus equi subsp. zooepidemicus (strain H70): SZO_04220 (C0MH45; by sequence model)
- Streptococcus equi subsp. zooepidemicus (strain MGCS10565): Sez_1542 (B4U4F8; by sequence model)
- Streptococcus gordonii (strain Challis / ATCC 35105 / BCRC 15272 / CH1 / DL1 / V288): SGO_0625 (A8AVW8; by sequence model)
- Streptococcus mutans serotype c (strain ATCC 700610 / UA159): SMU_1781 (Q8DSK1; by sequence model)
- Streptococcus pneumoniae (strain 70585): SP70585_1984 (C1C9H3; by sequence model)
- Streptococcus pneumoniae (strain ATCC 700669 / Spain 23F-1): SPN23F19250 (B8ZNK8; by sequence model)
- Streptococcus pneumoniae (strain ATCC BAA-255 / R6): spr1719 (Q8DNH5; by sequence model)
- Streptococcus pneumoniae (strain CGSP14): SPCG_1878 (B2ILZ2; by sequence model)
- Streptococcus pneumoniae (strain Hungary19A-6): SPH_2045 (B1I8B0; by sequence model)
- Streptococcus pneumoniae (strain JJA): SPJ_1836 (C1CGD3; by sequence model)
- Streptococcus pneumoniae (strain P1031): SPP_1932 (C1CML6; by sequence model)
- Streptococcus pneumoniae (strain Taiwan19F-14): SPT_1848 (C1CTD2; by sequence model)
- Streptococcus pneumoniae serotype 19F (strain G54): SPG_1812 (B5E217; by sequence model)
- Streptococcus pneumoniae serotype 2 (strain D39 / NCTC 7466): SPD_1706 (Q04IQ6; by sequence model)
- Streptococcus pneumoniae serotype 4 (strain ATCC BAA-334 / TIGR4): SP_1903 (Q97NV6; by sequence model)
- Streptococcus pyogenes serotype M1: SPy_1608 (Q99YP1; by sequence model)
- Streptococcus pyogenes serotype M12 (strain MGAS2096): MGAS2096_Spy1342 (Q1JAL4; by sequence model)
- Streptococcus pyogenes serotype M12 (strain MGAS9429): MGAS9429_Spy1315 (Q1JKR7; by sequence model)
- Streptococcus pyogenes serotype M18 (strain MGAS8232): spyM18_1617 (Q7CMZ3; by sequence model)
- Streptococcus pyogenes serotype M2 (strain MGAS10270): MGAS10270_Spy1437 (Q1JFQ7; by sequence model)
- Streptococcus pyogenes serotype M28 (strain MGAS6180): M28_Spy1362 (Q48S38; by sequence model)
- Streptococcus pyogenes serotype M3 (strain ATCC BAA-595 / MGAS315): SpyM3_1356 (P0DH22; by sequence model)
- Streptococcus pyogenes serotype M3 (strain SSI-1): SPs0505 (P0DH23; by sequence model)
- Streptococcus pyogenes serotype M4 (strain MGAS10750): MGAS10750_Spy1430 (Q1J5K6; by sequence model)
- Streptococcus pyogenes serotype M49 (strain NZ131): Spy49_1243 (B5XMG7; by sequence model)
- Streptococcus pyogenes serotype M5 (strain Manfredo): SpyM50469 (A2RD86; by sequence model)
- Streptococcus pyogenes serotype M6 (strain ATCC BAA-946 / MGAS10394): M6_Spy1367 (Q5XAR1; by sequence model)
- Streptococcus sanguinis (strain SK36): SSA_1832 (A3CPV9; by sequence model)
- Streptococcus suis (strain 05ZYH33): SSU05_0445 (A4VTH2; by sequence model)
- Streptococcus suis (strain 98HAH33): SSU98_0432 (A4VZQ1; by sequence model)
- Streptococcus thermophilus (strain ATCC BAA-250 / LMG 18311): stu0374 (Q5M5S9; by sequence model)
- Streptococcus thermophilus (strain ATCC BAA-491 / LMD-9): STER_0421 (Q03M63; by sequence model)
- Streptococcus thermophilus (strain CNRZ 1066): str0374 (Q5M192; by sequence model)
- Streptococcus uberis (strain ATCC BAA-854 / 0140J): SUB1373 (B9DV30; by sequence model)
- Sulfolobus acidocaldarius (strain ATCC 33909 / DSM 639 / JCM 8929 / NBRC 15157 / NCIMB 11770): Saci_0011 (Q4JCN8; by sequence model)
- Sulfurisphaera tokodaii (strain DSM 16993 / JCM 10545 / NBRC 100140 / 7) (Sulfolobus tokodaii): STK_21570 (Q96YL7; by sequence model)
- Swine vesicular disease virus (strain H/3 '76) (SVDV): (P16604; by similarity)
- Swine vesicular disease virus (strain UKG/27/72) (SVDV): (P13900; by similarity)
- Swinepox virus (strain Kasza) (SWPV): NPH1 (Q08513)
- Tembusu virus (TMUV): (G1CRV4)
- Thermococcus kodakarensis (strain ATCC BAA-918 / JCM 12380 / KOD1) (Pyrococcus kodakaraensis (strain KOD1)): TK0557 (Q5JF42; by sequence model)
- Thermofilum pendens (strain DSM 2475 / Hrk 5): Tpen_1005 (A1RYX5; by sequence model)
- Thermoplasma acidophilum (strain ATCC 25905 / DSM 1728 / JCM 9062 / NBRC 15155 / AMRC-C165): Ta0998 (Q9HJH0; by sequence model)
- Thermoplasma volcanium (strain ATCC 51530 / DSM 4299 / JCM 9571 / NBRC 15438 / GSS1): TV0748 (Q97AR1; by sequence model)
- Thermotoga maritima (strain ATCC 43589 / DSM 3109 / JCM 10099 / NBRC 100826 / MSB8): TM_0036 (Q9WXP3; by sequence model)
- Thermotoga petrophila (strain ATCC BAA-488 / DSM 13995 / JCM 10881 / RKU-1): Tpet_0887 (A5IL32; by sequence model)
- Thermotoga sp. (strain RQ2): TRQ2_0909 (B1LAB2; by sequence model)
- Tick-borne encephalitis virus (strain Hypr) (TBEV): (Q01299; by similarity)
- Tick-borne encephalitis virus Far Eastern subtype (strain Sofjin) (SOFV) (Sofjin virus): (P07720; by similarity)
- Tick-borne powassan virus (strain LB) (POWV) (Powassan virus): (Q04538; by similarity)
- Toxoplasma gondii: NTP4 (P52913); NTP3 (Q27893); NTP1 (Q27895)
- Usutu virus (USUV): (Q5WPU5)
- Vaccinia virus (strain Ankara) (VACV): NPH1 (O57214)
- Vaccinia virus (strain Copenhagen) (VACV): OPG123 (P20637; by similarity)
- Variola virus: OPG123 (P0DOQ4; by similarity)
- Variola virus (isolate Human/India/Ind3/1967) (VARV) (Smallpox virus): OPG123 (P0DOQ3; by similarity)
- Venezuelan equine encephalitis virus (VEEV): (Q8V294; by similarity)
- Venezuelan equine encephalitis virus (strain 3880) (VEEV): (P36327; by similarity)
- Venezuelan equine encephalitis virus (strain Mena II) (VEEV): (Q9WJC7; by similarity)
- Venezuelan equine encephalitis virus (strain P676) (VEEV): (P36328; by similarity)
- Venezuelan equine encephalitis virus (strain Trinidad donkey) (VEEV): (P27282; by similarity)
- Vesicular exanthema of swine virus serotype A48 (isolate Swine/United States/A48/1948) (VESV): ORF1 (Q9DUN3; by similarity)
- Wesselsbron virus (WSLV): (C5H431)
- West Nile virus (WNV): (P06935)
- West Nile virus (strain NY-99) (WNV) (West Nile virus (strain NY-1999)): GP1 (Q9Q6P4)
- Western equine encephalitis virus (WEEV): (P13896; by similarity)
- Whataroa virus (WHATV): (H6SU08; by similarity)
- Xenopus tropicalis (Western clawed frog) (Silurana tropicalis): entpd7 (Q28CF8; by similarity)
- Yaba monkey tumor virus (strain VR587) (YMTV): NPH1 (Q9QB93)
- Yellow fever virus (isolate Angola/14FA/1971) (YFV): (Q1X881)
- Yellow fever virus (isolate Ethiopia/Couma/1961) (YFV): (Q074N0)
- Yellow fever virus (isolate Ivory Coast/1999) (YFV): (Q6J3P1)
- Yellow fever virus (isolate Ivory Coast/85-82H/1982) (YFV): (Q98803)
- Yellow fever virus (isolate Uganda/A7094A4/1948) (YFV): (Q1X880)
- Yellow fever virus (strain French neurotropic vaccine FNV) (YFV): (Q89277)
- Yellow fever virus (strain Ghana/Asibi/1927) (YFV): (Q6DV88)
- Yellow fever virus (strain Trinidad/TRINID79A/1979) (YFV): (Q9YRV3)
- Zika virus (ZIKV): (Q32ZE1)
- Zika virus (isolate ZIKV/Human/Cambodia/FSS13025/2010) (ZIKV): (A0A142I5B9; by similarity)
- Zika virus (isolate ZIKV/Human/French Polynesia/10087PF/2013) (ZIKV): (A0A024B7W1; by similarity)

Literature: PMID:5661608, PMID:8529670, PMID:14320490, PMID:17291528, PMID:7508630, PMID:14503925, PMID:4301913

Enzyme classification: EC 3.6.1.15, nucleoside-triphosphate phosphatase
Gene Ontology function: GO:0017111 ribonucleoside triphosphate phosphatase activity
Cross-references: MetaCyc NUCLEOSIDE-TRIPHOSPHATASE-RXN; Reactome R-HSA-8850846.8; Reactome R-HSA-8851110.5; KEGG R02319
Comment: RHEA:23680 part of RHEA:36795
Rhea entry RHEA:23680.
